MNXR116132: phosphatidylinositol deacylase

Reaction: a 2-lysophosphatidyl-D-myo-inositol (MNXM1370032) + a carboxylate (MNXM739617) = phosphatidylinositol 40:3(1-) (MNXM730327) + H2O (WATER)
Not balanced or not checked.
Compounds:
- a 2-lysophosphatidyl-D-myo-inositol (MNXM1370032; metacycM:CPD-15180), C10H17O12P*, charge -1, SMILES [*]C(=O)OC[C@@H](O)COP(=O)([O-])O[C@@H]1[C@H](O)[C@H](O)[C@@H](O)[C@H](O)[C@H]1O
- a carboxylate (MNXM739617; metacycM:Carboxylates), CO2*, charge -1, SMILES [*]C(=O)[O-]
- phosphatidylinositol 40:3(1-) (MNXM730327; chebi:132692), C11H16O13P*2, charge -1, SMILES [*]C(=O)OC[C@H](COP(=O)([O-])O[C@@H]1[C@H](O)[C@H](O)[C@@H](O)[C@H](O)[C@H]1O)OC([*])=O
- H2O (WATER; mnx:WATER), H2O, charge 0, SMILES [H]O[H]
EC numbers: 3.1.1.52 (phosphatidylinositol deacylase)

The same reaction in each source database:
- MetaCyc PHOSPHATIDYLINOSITOL-DEACYLASE-RXN: a 1-phosphatidyl-1D-myo-inositol + H2O => a 2-lysophosphatidyl-D-myo-inositol + a carboxylate + H+
